Reaction: UDP + Undecaprenyl-diphospho-N-acetylmuramoyl-(N-acetylglucosamine)-L-alanyl-gamma-D-glutamyl-L-lysyl-D-alanyl-D-alanine = UDP-N-acetyl-alpha-D-glucosamine + Undecaprenyl-diphospho-N-acetylmuramoyl-L-alanyl-gamma-D-glutamyl-L-lysyl-D-alanyl-D-alanine
Not balanced or not checked.

The same reaction in each source database:
- BiGG: H+ + UDP C9H11N2O12P2 + Undecaprenyl-diphospho-N-acetylmuramoyl-(N-acetylglucosamine)-L-alanyl-gamma-D-glutamyl-L-lysyl-D-alanyl-D-alanine = UDP-N-acetyl-D-glucosamine + Undecaprenyl-diphospho-N-acetylmuramoyl-L-alanyl-gamma-D-glutamyl-L-lysyl-D-alanyl-D-alanine
- BiGG: UDP C9H11N2O12P2 + Undecaprenyl-diphospho-N-acetylmuramoyl-(N-acetylglucosamine)-L-alanyl-gamma-D-glutamyl-L-lysyl-D-alanyl-D-alanine = UDP-N-acetyl-D-glucosamine + Undecaprenyl-diphospho-N-acetylmuramoyl-L-alanyl-gamma-D-glutamyl-L-lysyl-D-alanyl-D-alanine

Names: UDP-N-acetylglucosamine-N-acetylmuramyl-(pentapeptide)pyrophosphoryl-undecaprenol N-acetylglucosamine transferase; undecaprenyldiphospho-muramoylpentapeptide beta-N-acetylglucosaminyltransferase
EC numbers: 2.4.1.227 (undecaprenyldiphospho-muramoylpentapeptide beta-N-acetylglucosaminyltransferase)
Source identifiers: BiGG UAGPT2, BiGG UAGPT2_1
MetaNetX MNXR146659
